Reaction: NAD+ + 4-Androsten-3alpha-ol-17-one <-> NADH + H+ + Androst-4-ene-3,17-dione (SABIO-RK)
MetaNetX Reaction: MNXR130970

Rattus norvegicus: 3(or 17)beta-hydroxysteroid dehydrogenase (EC 1.1.1.51), Akr1c12 (Q2MHD9). Source: Molecular cloning of a novel type of rat cytoplasmic 17beta-hydroxysteroid dehydrogenase distinct from the type 5 isozyme (PMID 16788056).
  4-Androsten-3alpha-ol-17-one + NAD+ => NADH + Androst-4-ene-3,17-dione + H+; tissue liver; rate law Michaelis-Menten; recombinant; pH 7.4, 25 °C; concentration(NAD+) 0.001 M, kcat 0.06 s^-1, kcat/Km(4-Androsten-3alpha-ol-17-one) 4167 M^-1 s^-1, Km(4-Androsten-3alpha-ol-17-one) 1.4e-05 M